Relations of Homo sapiens AHI1 in Comparative Toxicogenomics Database, through Pathway Commons
This database curates links between chemicals and genes. Its gene-to-gene pairs are inferred by rule, often only because both genes are linked to the same chemical, so the cited papers may not show a direct effect.

AHI1 has its expression controlled by NOG [PMID 27188386].
AHI1 is affected by Aflatoxin B2 alpha [PMID 30157460]; Arsenic [PMID 25304211]; CGP 52608 [PMID 28238834]; Copper [PMID 20971185]; aflatoxin B1 [PMID 27153756]; all-trans-retinoic acid [PMID 33167477]; atrazine [PMID 22378314]; benzo[a]pyrene [PMID 30157460]; benzo[e]pyrene [PMID 30157460]; bis(2-ethylhexyl) phthalate [PMID 31163220]; cisplatin [PMID 27392435]; coumarin [PMID 35688186]; cyclosporin A [PMID 20106945, 25562108, 27989131]; cytarabine [PMID 19379585]; diuron [PMID 35967413]; dorsomorphin [PMID 27188386]; doxorubicin [PMID 29803840]; entinostat [PMID 26272509, 27188386]; etoposide [PMID 19379585]; methapyrilene [PMID 30157460]; methotrexate [PMID 19379585]; methyl methanesulfonate [PMID 23649840]; omacetaxine mepesuccinate [PMID 19379585]; perfluorooctane-1-sulfonic acid [PMID 27153767]; trichostatin A [PMID 24935251].
AHI1 is affected by tunicamycin [PMID 22378314]; valproic acid [PMID 21427059, 23179753, 24935251, 26272509, 27188386, 29154799 and 1 more].
AHI1 is in a complex with RORA.